3-methylorcinaldehyde (cpd34435) in ModelSEED biochemistry

formula C9H10O3, charge 0, mass 166.176; SMILES Cc1cc(O)c(C)c(O)c1C=O; InChIKey XOAAGSCMGLMPKG-UHFFFAOYSA-N

MetaCyc CPD-18145

Formed in:
- NADPH + S-Adenosyl-L-methionine + Acetyl-CoA + 3 H+ + 3 Malonyl-CoA => H2O + NADP + 4 CoA + 3 CO2 + S-Adenosyl-homocysteine + 3-methylorcinaldehyde (rxn42538)
Consumed in:
- O2 + H+ + NADH-P-OR-NOP + 3-methylorcinaldehyde <=> H2O + NAD-P-OR-NOP + (2R,6Z)-2-hydroxy-6-(hydroxymethylidene)-2,5-dimethylcyclohex-4-ene-1,3-dione (rxn40828)